MNXR202569: ferredoxin--NAD(+) reductase

Reaction: reduced 2[4Fe-4S]-[ferredoxin] (MNXM1089883) + NAD(+) (MNXM8) = oxidized 2[4Fe-4S]-[ferredoxin] (MNXM1089884) + NADH (MNXM10)
Not balanced or not checked.
Compounds:
- reduced 2[4Fe-4S]-[ferredoxin] (MNXM1089883; rheaG:10002)
- NAD(+) (MNXM8; chebi:57540), C21H26N7O14P2, charge -1, SMILES NC(=O)C1=CC=C[N+]([C@@H]2O[C@H](COP(=O)([O-])OP(=O)([O-])OC[C@H]3O[C@@H](N4C=NC5=C4N=CN=C5N)[C@H](O)[C@@H]3O)[C@@H](O)[C@H]2O)=C1
- oxidized 2[4Fe-4S]-[ferredoxin] (MNXM1089884; rheaG:10004)
- NADH (MNXM10; chebi:57945), C21H27N7O14P2, charge -2, SMILES NC(=O)C1=CN([C@@H]2O[C@H](COP(=O)([O-])OP(=O)([O-])OC[C@H]3O[C@@H](N4C=NC5=C4N=CN=C5N)[C@H](O)[C@@H]3O)[C@@H](O)[C@H]2O)C=CC1
EC numbers: 1.18.1.3 (ferredoxin--NAD(+) reductase)

The same reaction in each source database:
- Rhea 76991: reduced 2[4Fe-4S]-[ferredoxin] + NAD(+) + H(+) = oxidized 2[4Fe-4S]-[ferredoxin] + NADH
